Potential neuroprotective mechanisms of ketones
Clinical review: Ketones and brain injury. Hayden White, et al. Crit Care. 2011;15(2):219-219. PMC3219306, F1

Potential neuroprotective mechanisms of ketones. Ketones (1) require only three enzymatic steps to enter the tricarboxylic acid (TCA) cycle, (2) reduce the NAD couple, (3) decrease free radical formation, (4) increase production of ATP, (5) increase mitochondrial uncoupling, (6) increase glutathione peroxidase activity, and (7) inhibit pyruvate entry into the TCA cycle. CoA, coenzyme A; GSH, reduced glutathione; GSSG, oxidized glutathione; NAD+, nicotinamide adenine dinucleotide; NADH, nicotinamide adenine dinucleotide hydrogenase; NADP, nicotinamide adenine dinucleotide phosphate; NADPH, nicotinamide adenine dinucleotide phosphate hydrogenase; OHB, hydroxybutyrate; PPP, pentose phosphate pathway; UCP, uncoupling protein. Reprinted with permission from [].

Candidate Homo sapiens genes, from OCR of the figure and alias matching: PTPN5
